MNXR184321: 2-alkyl-3-oxoalkanoate reductase

Reaction: H(+) + NADPH + (6Z,9Z,12Z,15Z)-3-oxo-2-[(2Z,5Z,8Z,11Z)-tetradeca-2,5,8,11-tetraen-1-yl]octadeca-6,9,12,15-tetraenoate = NADP(+) + (6Z,9Z,12Z,15Z)-3-hydroxy-2-[(2Z,5Z,8Z,11Z)-tetradeca-2,5,8,11-tetraen-1-yl]octadeca-6,9,12,15-tetraenoate
Mass and charge balanced.
Compounds:
- H(+) (MNXM1; mnx:PROTON), H, charge 1, SMILES [H+]
- NADPH (MNXM738702; chebi:57783), C21H26N7O17P3, charge -4, SMILES NC(=O)C1=CN([C@@H]2O[C@H](COP(=O)([O-])OP(=O)([O-])OC[C@H]3O[C@@H](N4C=NC5=C4N=CN=C5N)[C@H](OP(=O)([O-])[O-])[C@@H]3O)[C@@H](O)[C@H]2O)C=CC1
- (6Z,9Z,12Z,15Z)-3-oxo-2-[(2Z,5Z,8Z,11Z)-tetradeca-2,5,8,11-tetraen-1-yl]octadeca-6,9,12,15-tetraenoate (MNXM97561; metacycM:CPD-14241), C32H45O3, charge -1, SMILES CC/C=C\C/C=C\C/C=C\C/C=C\CCC(=O)[C@@H](C/C=C\C/C=C\C/C=C\C/C=C\CC)C(=O)[O-]
- NADP(+) (MNXM5; chebi:58349), C21H25N7O17P3, charge -3, SMILES NC(=O)C1=CC=C[N+]([C@@H]2O[C@H](COP(=O)([O-])OP(=O)([O-])OC[C@H]3O[C@@H](N4C=NC5=C4N=CN=C5N)[C@H](OP(=O)([O-])[O-])[C@@H]3O)[C@@H](O)[C@H]2O)=C1
- (6Z,9Z,12Z,15Z)-3-hydroxy-2-[(2Z,5Z,8Z,11Z)-tetradeca-2,5,8,11-tetraen-1-yl]octadeca-6,9,12,15-tetraenoate (MNXM818406; metacycM:CPD-19856), C32H47O3, charge -1, SMILES CC/C=C\C/C=C\C/C=C\C/C=C\CC[C@H](O)[C@@H](C/C=C\C/C=C\C/C=C\C/C=C\CC)C(=O)[O-]
EC numbers: 1.1.1.412 (2-alkyl-3-oxoalkanoate reductase)

The same reaction in each source database:
- MetaCyc RXN-18561: (6Z,9Z,12Z,15Z)-3-hydroxy-2-[(2Z,5Z,8Z,11Z)-tetradeca-2,5,8,11-tetraen-1-yl]octadeca-6,9,12,15-tetraenoate + NADP+ <= (6Z,9Z,12Z,15Z)-3-oxo-2-[(2Z,5Z,8Z,11Z)-tetradeca-2,5,8,11-tetraen-1-yl]octadeca-6,9,12,15-tetraenoate + NADPH + H+
- ModelSEED rxn41929: NADP + (6Z,9Z,12Z,15Z)-3-hydroxy-2-[(2Z,5Z,8Z,11Z)-tetradeca-2,5,8,11-tetraen-1-yl]octadeca-6,9,12,15-tetraenoate = NADPH + H+ + hentriaconta-3,6,9,12,19,22,25,28-octaene-16-one-15-oate
